One subsystem of RECON1, a genome-scale metabolic model of Homo sapiens: 4 reactions and 4 genes.

reaction | equation | compartment | EC | gene rule | PMID
FAD diphosphatase | FAD + H2O => AMP + FMN + 2 H+ | cytosol | 3.6.1.18, 3.6.1.9 | ENPP1 | -
Acid phosphatase (FMN) | FMN + H2O => Phosphate + Riboflavin | cytosol | 3.1.3.102, 3.1.3.2 | ACP1 or ACP1 or ACP1 | -
Riboflavin kinase | ATP + Riboflavin => ADP + FMN + H+ | cytosol | 2.7.1.26 | RFK | -
FMN adenylyltransferase | ATP + FMN + H+ => FAD + Diphosphate | cytosol | 2.7.7.2 | FLAD1 or FLAD1 | -

Genes: ACP1, ENPP1, FLAD1, RFK

Subsystem: Riboflavin Metabolism